1-O-(1Z-octadecenyl)-sn-glycero-3-phosphate (cpd37666) in ModelSEED biochemistry

formula C21H41O6P, charge -2; SMILES CCCCCCCCCCCCCCCC/C=C\OC[C@@H](O)COP(=O)([O-])[O-]; InChIKey OZJLEDRUBLSXFE-RPBSFSNWSA-L

Synonyms: (2R)-2-hydroxy-3-{[(1Z)-octadec-1-en-1-yl]oxy}propyl phosphate; 1-(1Z-octadecenyl)-LPA(2-)

ChEBI 137017

Formed in:
- H2O + 1-O-(1Z-octadecenyl)-sn-glycero-3-phospho-N-hexadecanoyl-ethanolamine <=> H+ + Palmidrol + 1-O-(1Z-octadecenyl)-sn-glycero-3-phosphate (rxn53441)
- H2O + 1-O-(1Z-octadecenyl)-sn-glycero-3-phospho-(N-9Z-octadecenoyl)-ethanolamine <=> H+ + Oleoylethanolamide + 1-O-(1Z-octadecenyl)-sn-glycero-3-phosphate (rxn53442)
- H2O + 1-O-(1Z-octadecenyl)-sn-glycero-3-phospho-(N-5Z,8Z,11Z,14Z-eicosatetraenoyl)-ethanolamine <=> H+ + Anandamide + 1-O-(1Z-octadecenyl)-sn-glycero-3-phosphate (rxn53443)